polyprenol phosphate
====================

SwissLipids class SLM:000782319.
Parent class: Prenol Lipids
Formula: (C5H8)n.C5H9O4P
ChEBI: CHEBI:157763
Lipid structures in the class: 2